Reaction: 4alpha-formyl-5alpha-cholest-8-en-3beta-ol (MNXM1103809) + 2 FERRICYTOCHROME-B5 (MNXM726595) + 2 H2O (WATER) = 4alpha-hydroxymethyl-5alpha-cholest-8-en-3beta-ol (MNXM726097) + 2 FERROCYTOCHROME-B5 (MNXM726613) + O2 (MNXM735438)
Not balanced or not checked.
Compounds:
- 4alpha-formyl-5alpha-cholest-8-en-3beta-ol (MNXM1103809; chebi:87054), C28H46O2, charge 0, SMILES CC(C)CCC[C@@H](C)[C@H]1CC[C@H]2C3=C(CC[C@]12C)[C@@]1(C)CC[C@H](O)[C@@H](C=O)[C@@H]1CC3
- FERRICYTOCHROME-B5 (MNXM726595; seedM:cpd27029), C34H30FeN4O4*, charge -1, SMILES [*][Fe-]123N4C5=CC6=C(C=C)C(C)=C(C=C7C(C)=C(CCC(=O)[O-])C(=[N+]71)[CH+]C1=C(CCC(=O)[O-])C(C)=C(C=C4C(C=C)=C5C)N12)N63
- H2O (WATER; mnx:WATER), H2O, charge 0, SMILES [H]O[H]
- 4alpha-hydroxymethyl-5alpha-cholest-8-en-3beta-ol (MNXM726097; chebi:87053), C28H48O2, charge 0, SMILES CC(C)CCC[C@@H](C)[C@H]1CC[C@H]2C3=C(CC[C@]12C)[C@@]1(C)CC[C@H](O)[C@@H](CO)[C@@H]1CC3
- FERROCYTOCHROME-B5 (MNXM726613; seedM:cpd27031), C34H30FeN4O4*, charge -2, SMILES [*][Fe-2]123N4C5=CC6=C(C=C)C(C)=C(C=C7C(C)=C(CCC(=O)[O-])C(=[N+]71)[CH+]C1=C(CCC(=O)[O-])C(C)=C(C=C4C(C=C)=C5C)N12)N63
- O2 (MNXM735438; chebi:15379), O2, charge 0, SMILES O=O

The same reaction in each source database:
- ModelSEED: O2 + 2 H+ + 4alpha-hydroxymethyl-5alpha-cholesta-8-en-3beta-ol + 2 FERROCYTOCHROME-B5 = 2 H2O + 4alpha-formyl-5alpha-cholesta-8-en-3beta-ol + 2 FERRICYTOCHROME-B5

Names: 4alpha-hydroxymethyl-5alpha-cholesta-8-en-3beta-ol 4-dehydrogenase

Source identifiers: ModelSEED rxn45049
MetaNetX MNXR186074
